RHEA:60016: (2E,6E)-farnesyl diphosphate = sesquisabinene B + diphosphate

Left side:
- (2E,6E)-farnesyl diphosphate [2-trans,6-trans-farnesyl diphosphate(3−)]: CHEBI:175763; formula C15H25O7P2, charge -3; SMILES CC(C)=CCC/C(C)=C/CC/C(C)=C/COP(=O)([O-])OP(=O)([O-])[O-]
Right side:
- sesquisabinene B: CHEBI:143550; formula C15H24, charge 0; SMILES C=C1CC[C@]2([C@@H](C)CCC=C(C)C)C[C@H]12
- diphosphate [diphosphate(3−)]: CHEBI:33019; formula HO7P2, charge -3; SMILES O=P([O-])([O-])OP(=O)([O-])O
Reaction SMILES (left to right): CC(C)=CCC/C(C)=C/CC/C(C)=C/COP(=O)([O-])OP(=O)([O-])[O-]>>C=C1CC[C@]2([C@@H](C)CCC=C(C)C)C[C@H]12.O=P([O-])([O-])OP(=O)([O-])O
Status: approved, chemically balanced.
Comment: The structure of sesquisabinene B does not correspond to the structure shown in Kollner et al (2004), but personal communication with Dr. Kollner has clarified that the structure found in this reaction is correct.

Enzymes curated in Swiss-Prot (1 proteins, 1 organisms):
- Zea mays (Maize): TPS5A, Sesquithujene synthase A (Q6JD70; physiological direction left-to-right; experimental; PMID:15075399, PMID:25940560)

Literature: PMID:25940560, PMID:15075399, PMID:16418295, PMID:19646721
